Relations of Homo sapiens ZNF335 in Comparative Toxicogenomics Database, through Pathway Commons

ZNF335 is affected by 1-Hydroxypyrene [PMID 21854004]; FR900359 [PMID 37730182]; N(alpha)-methyl-L-tryptophan [PMID 31054353]; aflatoxin B1 [PMID 27153756]; aristolochic acid A [PMID 33212167]; benzo[a]pyrene [PMID 27901495, 30157460]; bortezomib [PMID 20977926]; caffeine [PMID 35688186]; cisplatin [PMID 27594783]; cobalt dichloride [PMID 19376846]; copper(II) sulfate [PMID 19549813]; dicrotophos [PMID 28302478]; hydrogen peroxide [PMID 20044591]; lead(0) [PMID 19921347]; silicon dioxide [PMID 25351596]; sunitinib [PMID 31533062]; trichostatin A [PMID 28542535]; urethane [PMID 28818685].